A mathematical model

Component r
  values: r = 0.5
  d(r)/dtime = (1 + L / KDL)^(-1) * (kt * (1 - (r + c1)) + 2 * (k_minusx * c2 - kxR0 * c1^2))
Component c1
  c1 = L * r / KDL
Component c2
  values: c2 = 0
  d(c2)/dtime = kxR0 * c1^2 - (k_minusx + ke) * c2
Component e_PI3K
  values: kappa_PI3K = 0.3, alpha_PI3K = 80
  e_PI3K = (1 + kappa_PI3K + 2 * alpha_PI3K * c2 - sqrt((1 + kappa_PI3K + 2 * alpha_PI3K * c2)^2)) / 2
Component m_3PI
  values: m_3PI = 0, k_3PI = 1 first order rate constant
  d(m_3PI)/dtime = k_3PI * (e_PI3K - m_3PI)
Component e_GEF
  values: K_GR = 495, K_GP = 5.09
  e_GEF = (K_GR * c2 + K_GP * m_3PI) / (1 + K_GR * c2 + K_GP * m_3PI) * f_GEF
Component m_Ras
  values: m_Ras = 0, k_Ras = 1 first order rate constant, gamma = 0.1
  d(m_Ras)/dtime = k_Ras * ((1 + gamma) * e_GEF - (1 + gamma * e_GEF) * m_Ras)
Component x1
  values: x1 = 0, kd_x1 = 0.745 first order rate constant
  d(x1)/dtime = kd_x1 * (m_Ras - x1 / (1 + y / KM_x11 + yp / KM_x12))
Component x2
  values: x2 = 0, kd_x2 = 2.85 first order rate constant, K_x2 = 6.77
  d(x2)/dtime = kd_x2 * ((1 + K_x2) * m_3PI / (1 + K_x2 * m_3PI) - x2 / (1 + y / KM_x21 + yp / KM_x22))
Component y
  values: y = 1, Vmax_yph1_KM_yph1 = 4.4 first order rate constant
  d(y)/dtime = Vmax_yph1_KM_yph1 * yp / (1 + yp / KM_yph1 + ypp / KM_yph2) - (Vmax_x11_KM_x11 * x1 * y / (1 + y / KM_x11 + yp / KM_x12) + Vmax_x21_KM_x21 * x2 * y / (1 + y / KM_x21 + yp / KM_x22))
Component yp
  yp = 1 - (y + ypp)
Component ypp
  values: ypp = 0, Vmax_yph2_KM_yph2 = 6.77 first order rate constant
  d(ypp)/dtime = Vmax_x12_KM_x12 * x1 * yp / (1 + y / KM_x11 + yp / KM_x12) + Vmax_x22_KM_x22 * x2 * yp / (1 + y / KM_x21 + yp / KM_x22) - (Vmax_yph2_KM_yph2 * ypp / ((1 + z / KM_y1 + zp / KM_x12) * (1 + yp / KM_yph1) + ypp / KM_yph2))
Component z
  values: z = 1, Vmax_zph1_KM_zph1 = 0.451 first order rate constant, Vmax_y1_KM_y1 = 11.8 first order rate constant
  d(z)/dtime = Vmax_zph1_KM_zph1 * e_ph * zp / (1 + zp / KM_zph1 + zpp / KM_zph2) - Vmax_y1_KM_y1 * ypp / (1 + z / KM_y1 + zp / KM_y2)
Component zp
  zp = 1 - (z + zpp)
Component zpp
  values: zpp = 0, Vmax_zph2_KM_zph2 = 0.228 first order rate constant, Vmax_y2_KM_y2 = 31.9 first order rate constant
  d(zpp)/dtime = Vmax_y2_KM_y2 * zp / (1 + z / KM_y1 + zp / KM_y2) - Vmax_zph2_KM_zph2 * e_ph * zpp / (1 + zp / KM_zph1 + zpp / KM_zph2)
Component f_GEF
  values: f_GEF = 1, n = 1.03, Kf = 3.76, Zf = 0.272, k_FB_f = 0.976 first order rate constant
  d(f_GEF)/dtime = (-k_FB_f) * (zpp^n / (Zf^n + zpp^n) * f_GEF - 1 / Kf * (1 - f_GEF))
Component w
  values: w = 0, kd_w = 0.0333 first order rate constant
  d(w)/dtime = kd_w * (zpp - w)
Component e_ph
  values: e_ph = 1, k_FB_ph = 2.34 first order rate constant, p = 1.98, Wph = 0.385, Kph = 4.64
  d(e_ph)/dtime = k_FB_ph * (w^p / (Wph^p + w^p) - 1 / Kph * (e_ph - 1))
Component model_parameters
  values: L = 1 nanomolar, kt = 0.005 first order rate constant, ke = 0.2 first order rate constant, kxR0 = 0.3 first order rate constant, k_minusx = 0.07 first order rate constant, KDL = 1.5 nanomolar, KM_x11 = 30.3, KM_x12 = 45.5, KM_x21 = 21.6, KM_x22 = 15.7, KM_y1 = 31.9, KM_y2 = 8.81, KM_zph1 = 14, KM_zph2 = 31.5, KM_yph1 = 44, KM_yph2 = 12.7, Vmax_x11_KM_x11 = 1.18 first order rate constant, Vmax_x21_KM_x21 = 0.405 first order rate constant, Vmax_x12_KM_x12 = 4.71 first order rate constant, Vmax_x22_KM_x22 = 2.41 first order rate constant

This is PI3K-dependent cross-talk interactions converge with Ras as quantifiable inputs integrated by Erk (CellML model, repository ModelEngineering/ExplorerSB).

Publication: PMID 19225459

This CellML model runs in both COR and OpenCell to replicate the published results (figure 7) with L=1.0nM and the model's parameter values taken as the median of the estimated parameters given on pages 8 and 9 of the supplementary material. The units have been checked and they are consistent.
ABSTRACT: Although it is appreciated that canonical signal-transduction pathways represent dominant modes of regulation embedded in larger interaction networks, relatively little has been done to quantify pathway cross-talk in such networks. Through quantitative measurements that systematically canvas an array of stimulation and molecular perturbation conditions, together with computational modeling and analysis, we have elucidated cross-talk mechanisms in the platelet-derived growth factor (PDGF) receptor signaling network, in which phosphoinositide 3-kinase (PI3K) and Ras/extracellular signal-regulated kinase (Erk) pathways are prominently activated. We show that, while PI3K signaling is insulated from cross-talk, PI3K enhances Erk activation at points both upstream and downstream of Ras. The magnitudes of these effects depend strongly on the stimulation conditions, subject to saturation effects in the respective pathways and negative feedback loops. Motivated by those dynamics, a kinetic model of the network was formulated and used to precisely quantify the relative contributions of PI3K-dependent and -independent modes of Ras/Erk activation.
The original paper reference is cited below:
PI3K-dependent cross-talk interactions converge with Ras as quantifiable inputs integrated by Erk, Wang CC, Cirit M, and Haugh JM, 2009, Molecular Systems Biology, 5, article 246. PubMed ID: 19225459